Non-canonical Hippo signaling in the regulation of leukocyte function
Non-canonical Hippo signaling in the regulation of leukocyte function. Angela R.M. Kurz, et al. Trends Immunol. 2018 Aug;39(8):656-669. PMC6528674, Figure 3

Lymphocyte specific functions via non-canonical pathways involving MST1/2 are shown. (a) Successful T cell migration requires the transport of Rab13 positive, LFA-1 containing vesicles to the leading edge, which is dependent on the phosphorylation of Rab13-GEF DENND1C by MST1 []. (b) The balance between Treg cells and TH17 cells is controlled by TAZ. Activation of SMAD3 and STAT3 induces TAZ expression, which favours TH17 cell development by preventing the binding of Foxp3 to RORγt promoting RORγt dependent gene transcription. In the absence of STAT3 activation, MST1 and TEAD prevent TAZ-mediated inhibition of Foxp3, favouring Treg cell development []

Automatic matches of the figure's words to Homo sapiens gene names (unchecked): SMAD3, STAT3, MST1, DENND1C, FOXP3, IL17A, RAB13
